phosphatidate metabolism, as a signaling molecule

Organisms with evidence: Homo sapiens, Arabidopsis thaliana, Staphylococcus aureus, Escherichia coli str. K-12 substr. MG1655, Ricinus communis, Saccharomyces cerevisiae
Source: MetaCyc

Reaction steps:
1. a 1-phosphatidyl-1D-myo-inositol 4,5-bisphosphate + H2O => a 1,2-diacyl-sn-glycerol + D-myo-inositol (1,4,5)-trisphosphate + H+ (EC 3.1.4.11; 3.1.4.11-RXN)
   enzyme: 1-phosphatidylinositol-4,5-bisphosphate phosphodiesterase [Homo sapiens], encoded by PLCB1 (Q9NQ66); located in nuclear membrane, nuclear lumen, cytoplasm, nucleus
   enzyme: 1-phosphatidylinositol-4,5-bisphosphate phosphodiesterase [Homo sapiens], encoded by PLCE1 (Q9P212)
   enzyme: 1-phosphatidylinositol-4,5-bisphosphate phosphodiesterase [Homo sapiens], encoded by PLCB2 (Q00722), PLCG2 (P16885), PLCD1 (P51178); activated by Ca2+
   enzyme: phosphatidylinositol 4,5-bisphosphate lipase C, gene not recorded; activated by Mg2+, Ca2+; inhibited by Mn2+
   enzyme: phospholipase C [Arabidopsis thaliana], encoded by AtPLC1 (At5g58670), AtPLC2 (At3g08510); cofactors: Ca2+
2. ATP + a 1,2-diacyl-sn-glycerol => H+ + a 1,2-diacyl-sn-glycerol 3-phosphate + ADP (EC 2.7.1.107; DIACYLGLYKIN-RXN)
   enzyme: diacylglycerol kinase [Arabidopsis thaliana], encoded by DGK7 (At4g30340); activated by Li+, sodium chloride, Triton X-100
   enzyme: diacylglycerol kinase [Staphylococcus aureus], encoded by dagK (SAR1989); cofactors: Mg2+
   enzyme: diacylglycerol kinase [Arabidopsis thaliana], encoded by DGK2 (At5g63770)
   enzyme: diacylglycerol kinase, gene not recorded; activated by a cardiolipin, deoxycholate, Triton X-100, an L-1-phosphatidyl-sn-glycerol, a phosphatidylinositol
   enzyme: diacylglycerol kinase [Escherichia coli], encoded by dgkA (b4042); cofactors: Mg2+, Mn2+; activated by a cardiolipin, a phospholipid; inhibited by 1,3-dioctanoylglycerol, 1,2-dioctanoyl-1-amino-2,3-propanediol, sn-1,2-di(2-propylpentanoyl)glycerol, Ca2+, 1,3-dioctanoyl-1,2,3-butanetriol, 2,3-dioctanoylglyceramide, a 1,2-diacyl-sn-glycerol, 1,2-di-O-octylglycerol, 1,2-dioctanoyl-1,2,3-butanetriol, 1,2-di-S-octyl-1,2-dimercapto-3-propanol, 1,2-dioctanoyl-1,2,6-hexanetriol, 2-oleoylglycerol, 1,2-dioctanoyl-3-methyl-1,2,3-butanetriol, 1-monopalmitoylethylene glycol, 1,2-dioctanoyl-1,2,4-butanetriol; located in inner membrane (sensu Gram-negative Bacteria)
3. a phosphatidylcholine + H2O => a 1,2-diacyl-sn-glycerol 3-phosphate + choline + H+ (EC 3.1.4.4; PHOSCHOL-RXN)
   enzyme: phospholipase D, gene not recorded
   enzyme: phospholipase D [Arabidopsis thaliana], encoded by PLD zeta (At3g16785); activated by a 1-phosphatidyl-1D-myo-inositol 4,5-bisphosphate
   enzyme: phospholipase D [Arabidopsis thaliana], encoded by PLD alpha (At3g15730); cofactors: Ca2+
   enzyme: phospholipase D [Arabidopsis thaliana], encoded by PLD beta (At2g42010); activated by a 1-phosphatidyl-1D-myo-inositol 4,5-bisphosphate, Ca2+, an L-1-phosphatidylethanolamine; inhibited by a neomycin
   enzyme: phospholipase D [Arabidopsis thaliana], encoded by PLD gamma (At4g11850); activated by Ca2+, an L-1-phosphatidylethanolamine, a 1-phosphatidyl-1D-myo-inositol 4,5-bisphosphate; inhibited by a neomycin
   enzyme: phospholipase D [Arabidopsis thaliana], encoded by PLD delta (At4g35790); activated by Ca2+, a 1-phosphatidyl-1D-myo-inositol 4,5-bisphosphate, oleate
   enzyme: phosphatidylcholine cholineesterase [Homo sapiens], encoded by PLD1 (Q13393); located in membrane, endoplasmic reticulum, Golgi apparatus
   enzyme: phospholipase D [Ricinus communis], encoded by L33686
4. a 1,2-diacyl-sn-glycerol 3-phosphate + ATP <=> a 1,2-diacyl-sn-glycerol 3-diphosphate + ADP (EC 2.7.4.-; RXN-13336)
   enzyme: phosphatidate kinase, gene not recorded; activated by Mg2+; inhibited by deoxycholate
   follows step 5, 2
5. a 1,2-diacyl-sn-glycerol 3-diphosphate + H2O => a 1,2-diacyl-sn-glycerol 3-phosphate + phosphate + H+ (EC 3.6.1.75; RXN-11277)
   enzyme: diacylglycerol diphosphate phosphatase [Arabidopsis thaliana], encoded by LPP2 (At1g15080), LPP1 (At2g01180)
   enzyme: diacylglycerol pyrophosphate phosphatase [Saccharomyces cerevisiae], encoded by DPP1 (YDR284C); inhibited by diphosphate; located in vacuolar membrane
   enzyme: diacylglycerol pyrophosphate phosphatase [Escherichia coli], encoded by pgpB (b1278); activated by EDTA; inhibited by Mn2+; located in inner membrane (sensu Gram-negative Bacteria), outer membrane (sensu Gram-negative Bacteria)
   enzyme: diacylglycerol diphosphate phosphatase [Saccharomyces cerevisiae], encoded by LPP1 (YDR503C); located in plasma membrane (sensu Fungi)

Genes (22): PLCB1, PLCE1, PLCB2, PLCG2, AtPLC1, PLCD1, AtPLC2, DGK7, dagK, DGK2, dgkA, PLD zeta, PLD alpha, PLD beta, PLD gamma, PLD delta, PLD1, L33686, LPP2, DPP1, pgpB, LPP1

Identifier: PWY-7039
Synonyms: PA metabolism
Pathway class: Phospholipid Biosynthesis
Expected taxonomic range: Viridiplantae
